Ligand: Phosphoserine
Organism: Homo sapiens

Receptors in cell-cell communication lists:
1. GRM4 (Metabotropic glutamate receptor 4): listed by MEBOCOST; metabolite receptor
2. GRM6 (Metabotropic glutamate receptor 6): listed by MEBOCOST; metabolite receptor
3. GRM7 (Metabotropic glutamate receptor 7): listed by MEBOCOST; metabolite receptor
4. GRM8 (Metabotropic glutamate receptor 8): listed by MEBOCOST; metabolite receptor